Enzyme: Transferred to 4.3.3.8
EC 3.5.1.61
Class: Hydrolases > Acting on carbon-nitrogen bonds, other than peptide bonds > In linear amides

## Comment
- Transferred entry: mimosinase. Now EC 4.3.3.8, mimosinase

## History
- EC 3.5.1.61 created 1989, deleted 2022
